MNXR185034: reaction in the MetaNetX namespace

Reaction: Chap-ADP-apo-SP-Complex (MNXM1101033) + ATP (MNXM3) = D-form-FeS-Cluster-Scaffold-Proteins (MNXM1101095) + ADP (MNXM40333)
Not balanced or not checked.
Compounds:
- Chap-ADP-apo-SP-Complex (MNXM1101033; seedM:cpd36524)
- ATP (MNXM3; chebi:30616), C10H12N5O13P3, charge -4, SMILES NC1=NC=NC2=C1N=CN2[C@@H]1O[C@H](COP(=O)([O-])OP(=O)([O-])OP(=O)([O-])[O-])[C@@H](O)[C@H]1O
- D-form-FeS-Cluster-Scaffold-Proteins (MNXM1101095; seedM:cpd36835)
- ADP (MNXM40333; chebi:456216), C10H12N5O10P2, charge -3, SMILES NC1=NC=NC2=C1N=CN2[C@@H]1O[C@H](COP(=O)([O-])OP(=O)([O-])[O-])[C@@H](O)[C@H]1O
EC numbers: 3.6.4.-

The same reaction in each source database:
- ModelSEED rxn43237: ATP + Chap-ADP-apo-SP-Complex = ADP + D-form-FeS-Cluster-Scaffold-Proteins
